Organism: Clostridium sp. SS2/1
Source: RegPrecise 3
Regulator type: RNA regulatory element
Size: 2 genes in 1 operons
Method: comparative genomics reconstruction; positions are relative to the first gene's start codon

Regulated operons:
Operon rplJ-rplL
  Element: TATGTAAAGTATTAC... at -175 (score 79.5)
  rplJ (CLOSS21_02766): LSU ribosomal protein L10p (P0)
  rplL (CLOSS21_02767): LSU ribosomal protein L7/L12 (P1/P2)

Regulon: L10_leader regulon
Biological process: Ribosome biogenesis
Regulator family: RF00557
Regulog: L10_leader - Clostridiaceae
